Pathway figure: De Novo RNA Sequencing and Transcriptome Analysis of Colletotrichum gloeosporioides ES026 Reveal Genes Related to Biosynthesis of Huperzine A
Paper: De Novo RNA Sequencing and Transcriptome Analysis of Colletotrichum gloeosporioides ES026 Reveal Genes Related to Biosynthesis of Huperzine A. Guowei Zhang, et al. PLoS One. 2015;10(3):e0120809. PMC4370467, F6

Caption: Enzymes that were annotated in the transcriptome of C. gloeosporioides ES026 are presented in red, and those that could not be annotated are presented in black. Two arrows used for reversible reaction, and arrow used for irreversible reaction.
